Pathway figure: Logical circuit of h_amiPathway
Paper: Systems analysis of gene ontology and biological pathways involved in post-myocardial infarction responses. Nguyen T Nguyen, et al. BMC Genomics. 2015;16(Suppl 7):S18-S18. PMC4474415, F5
Text mining of the figure suggests these Homo sapiens genes: STAT4, STAT2, STAT3, STAT5A, STAT5B, STAT1, STAT6

Caption: Logical circuit of h_amiPathway. Logical circuits described the relationships between GO biological processes and the MI pathway. We used multiple input single output logical gates AND and OR, where the GOBP were the inputs and h_amiPathway were the outputs. The extracted network of MI identified five major GOBP terms, including tyrosine phosphorylation of STAT protein (ΔB79), coagulation (ΔB10), negative and positive regulation of blood coagulation (ΔB23 & ΔB30), and positive regulation of collagen metabolic process (ΔB32), required to activate the MI pathway. The labels next to the name of the GOBP terms corresponded to the legend in Figure 6.
